glutathione-glutaredoxin redox reactions

Organisms with evidence: Escherichia coli K-12 substr. MG1655, Homo sapiens, Pisum sativum
Source: MetaCyc

Reaction steps:
1. 2 glutathione + an oxidized glutaredoxin => glutathione disulfide + a reduced glutaredoxin (EC 1.8.4; PRODISULFREDUCT-A-RXN; spontaneous)
2. a protein with a disulfide bond + a reduced glutaredoxin => a protein with reduced L-cysteine residues + an oxidized glutaredoxin (EC 1.8.4; RXN0-7271)
   enzyme: glutaredoxin:protein disulfide reductase [Escherichia coli], encoded by grxB (b1064)
   enzyme: glutaredoxin [Escherichia coli], encoded by grxC (b3610)
   enzyme: reduced glutaredoxin 1 [Escherichia coli], encoded by grxB, grxC

Genes (2): grxB, grxC

Identifier: GLUT-REDOX-PWY
Pathway class: Reductant Biosynthesis
Expected taxonomic range: Eukaryota; Bacteria
References: PMID 9571241, 11544348

Summary:
General Background

Thiols play several major roles in the cell; they help maintain the redox balance, keep a reduced environment, fight reactive oxygen and nitrogen species, and they are involved in the detoxification of many other toxins and stress-inducing factors (see glutathione-mediated detoxification I). In most organisms, the major thiol is the tripeptide glutathione (γ-Glu-Cys-Gly, known as GSH), whose intracellular concentration ranges from 0.5-10 mM (see γ-glutamyl cycle).

Most of the glutathione pool is kept in its reduced form. For example, in Escherichia coli, the ratio of reduced to oxidized glutathione is 200:1 [PMID 11544348]. The functionality of GSH largely depends on its being in a reduced form.

About This Pathway

Oxidative damage to proteins often results in the formation of mixed disulfides within the polypetides. A primary defense against this damage is mediated by the action of GSH-dependent thiol-disulfide oxidoreductases, also called thioltransferases and best known as glutaredoxins (Grx). These proteins reduce the protein disulfide groups back to their native form [PMID 9571241] (an example for these proteins is reduced glutaredoxin 1 from Escherichia coli).

The glutaredoxins, which are oxidized during this process, are reduced back to active form with electrons that are donated by reduced GSH molecules. In this reaction, two molecules of the reduced form GSH are oxidized, condensing into the single molecule glutathione disulfide. The disulfide is reduced back into two individual GSH molecules by the action of the enzyme glutathione reductase.

Another redox cycle involving glutathione, which is found in eukaryotic organisms, is described in glutathione-peroxide redox reactions.
